Class: enzyme

Ligands:
1. Approved drug: belinostat (inhibitor, inhibition, non-selective; pKi 6.6; human; PMID 20139990)
2. Approved drug: belinostat (inhibitor, inhibition, non-selective; pEC50 6.9; human; PMID 17868033)
3. Approved drug: entinostat (inhibitor, inhibition; pEC50 6.3; human; PMID 17868033)
4. Approved drug: givinostat (inhibitor, inhibition, non-selective; pKi 6.4; human; PMID 20139990)
5. Approved drug: panobinostat (inhibitor, inhibition; pEC50 8.5; human; PMID 17868033)
6. Approved drug: romidepsin (inhibitor, inhibition; pKi 6.0; human; PMID 20139990)
7. Approved drug: vorinostat (inhibitor, inhibition; pKi 7.2; human; PMID 20451378)
8. CUDC-101 (inhibitor, inhibition, non-selective; pIC50 7.2; human; PMID 20143778)
9. KA1010 (inhibitor, inhibition; pIC50 6.2; human; PMID 27222932)
10. TMP269 (inhibitor, inhibition; pIC50 7.6; human; PMID 23524983)
11. dacinostat (inhibitor, inhibition, non-selective; pKi 5.1; human; PMID 20139990)
12. quisinostat (inhibitor, inhibition; pIC50 7.5; human; PMID 19861438)
13. scriptaid (inhibitor, inhibition; pKi 5.1; human; PMID 20139990)
14. trichostatin A (inhibitor, inhibition; pKi 6.1; human; PMID 20139990)

Target: histone deacetylase 9
Family: Histone deacetylases (HDACs)
Genes: human HDAC9; mouse Hdac9; rat Hdac9